Left side:
- alpha-maltopentaose [α-maltopentaose]: CHEBI:61952; formula C30H52O26, charge 0; SMILES OC[C@H]1O[C@H](O[C@H]2[C@H](O)[C@@H](O)[C@@H](O[C@H]3[C@H](O)[C@@H](O)[C@@H](O[C@H]4[C@H](O)[C@@H](O)[C@@H](O[C@H]5[C@H](O)[C@@H](O)[C@@H](O)O[C@@H]5CO)O[C@@H]4CO)O[C@@H]3CO)O[C@@H]2CO)[C@H](O)[C@@H](O)[C@@H]1O
- beta-maltose [β-maltose]: CHEBI:18147; formula C12H22O11, charge 0; SMILES OC[C@H]1O[C@H](O[C@H]2[C@H](O)[C@@H](O)[C@H](O)O[C@@H]2CO)[C@H](O)[C@@H](O)[C@@H]1O
Right side:
- alpha-maltohexaose [α-maltohexaose]: CHEBI:61953; formula C36H62O31, charge 0; SMILES OC[C@H]1O[C@H](O[C@H]2[C@H](O)[C@@H](O)[C@@H](O[C@H]3[C@H](O)[C@@H](O)[C@@H](O[C@H]4[C@H](O)[C@@H](O)[C@@H](O[C@H]5[C@H](O)[C@@H](O)[C@@H](O[C@H]6[C@H](O)[C@@H](O)[C@@H](O)O[C@@H]6CO)O[C@@H]5CO)O[C@@H]4CO)O[C@@H]3CO)O[C@@H]2CO)[C@H](O)[C@@H](O)[C@@H]1O
- beta-D-glucose [β-D-glucose]: CHEBI:15903; formula C6H12O6, charge 0; SMILES OC[C@H]1O[C@@H](O)[C@H](O)[C@@H](O)[C@@H]1O
Reaction SMILES (left to right): OC[C@H]1O[C@H](O[C@H]2[C@H](O)[C@@H](O)[C@@H](O[C@H]3[C@H](O)[C@@H](O)[C@@H](O[C@H]4[C@H](O)[C@@H](O)[C@@H](O[C@H]5[C@H](O)[C@@H](O)[C@@H](O)O[C@@H]5CO)O[C@@H]4CO)O[C@@H]3CO)O[C@@H]2CO)[C@H](O)[C@@H](O)[C@@H]1O.OC[C@H]1O[C@H](O[C@H]2[C@H](O)[C@@H](O)[C@H](O)O[C@@H]2CO)[C@H](O)[C@@H](O)[C@@H]1O>>OC[C@H]1O[C@H](O[C@H]2[C@H](O)[C@@H](O)[C@@H](O[C@H]3[C@H](O)[C@@H](O)[C@@H](O[C@H]4[C@H](O)[C@@H](O)[C@@H](O[C@H]5[C@H](O)[C@@H](O)[C@@H](O[C@H]6[C@H](O)[C@@H](O)[C@@H](O)O[C@@H]6CO)O[C@@H]5CO)O[C@@H]4CO)O[C@@H]3CO)O[C@@H]2CO)[C@H](O)[C@@H](O)[C@@H]1O.OC[C@H]1O[C@@H](O)[C@H](O)[C@@H](O)[C@@H]1O
Status: approved, chemically balanced.

Literature: PMID:9529892

These participants make up RHEA:29623: alpha-maltopentaose + beta-maltose = alpha-maltohexaose + beta-D-glucose
